TSC1 (Homo sapiens): relations recorded in PhosphoSitePlus

TSC1 has its phosphorylation controlled by CDK1 [PMID 14551205, 20006582, 25850435]; IKBKB [PMID 17693255, 18669648, 21712546, 23186163, 23312004, 23749302 and 3 more]; PLK1 [PMID 25159151, 27251275, 29559472].